Organism: Homo sapiens
EC: 1.5.5.3, 1.5.5.2
General function: Involved in proline dehydrogenase activity
Specific function: Converts proline to delta-1-pyrroline-5-carboxylate (Probable).
Domains: Pro_dh (PF01619)

Reactions
Proline + acceptor = 1-Pyrroline-5-carboxylic acid + reduced acceptor (experimental data)

Pathways
Arginine and proline metabolism (map00330); L-proline degradation into L-glutamate

Associated metabolites
FAD; L-Proline; 1-Pyrroline-5-carboxylic acid

Gene Ontology
Biological process: glutamate biosynthetic process; proline catabolic process to glutamate
Cellular component: mitochondrial inner membrane
Function: catalytic activity; proline dehydrogenase activity; oxidoreductase activity; oxidoreductase activity, acting on the ch-nh group of donors
Molecular function: proline dehydrogenase activity
Process: cellular amino acid and derivative metabolic process; metabolic process; cellular metabolic process; oxidation reduction; cellular amino acid metabolic process; glutamate biosynthetic process; glutamate metabolic process; proline catabolic process; proline metabolic process; glutamine family amino acid metabolic process

Protein: Probable proline dehydrogenase 2 (gene PRODH2, UniProt Q9UF12, HMDBP05360, locus 19q13.1); also called HsPOX1, Kidney and liver proline oxidase 1, Probable proline oxidase 2